Reaction: NH3 + N-(5'-Phospho-D-1'-ribulosylformimino)-5-amino-1-(5''-phospho-D-ribosyl)-4-imidazolecarboxamide <-> 1-(5'-Phosphoribosyl)-5-amino-4-imidazolecarboxamide + D-erythro-1-(Imidazol-4-yl)glycerol 3-phosphate (SABIO-RK)

Saccharomyces cerevisiae: Pentosyltransferases (EC 2.4.2), HIS7 (P33734). Source: Substrate-induced changes in the ammonia channel for imidazole glycerol phosphate synthase (PMID 12795596).
  NH3 + N-(5'-Phospho-D-1'-ribulosylformimino)-5-amino-1-(5''-phospho-D-ribosyl)-4-imidazolecarboxamide => D-erythro-1-(Imidazol-4-yl)glycerol 3-phosphate + 1-(5'-Phosphoribosyl)-5-amino-4-imidazolecarboxamide
  N-(5'-Phospho-D-1'-ribulosylformimino)-5-amino-1-(5''-phospho-D-ribosyl)-4-imidazolecarboxamide + NH3 => 1-(5'-Phosphoribosyl)-5-amino-4-imidazolecarboxamide + D-erythro-1-(Imidazol-4-yl)glycerol 3-phosphate
  N-(5'-Phospho-D-1'-ribulosylformimino)-5-amino-1-(5''-phospho-D-ribosyl)-4-imidazolecarboxamide + NH3 => D-erythro-1-(Imidazol-4-yl)glycerol 3-phosphate + 1-(5'-Phosphoribosyl)-5-amino-4-imidazolecarboxamide
  N-(5'-Phospho-D-1'-ribulosylformimino)-5-amino-1-(5''-phospho-D-ribosyl)-4-imidazolecarboxamide + NH3 => D-erythro-1-(Imidazol-4-yl)glycerol 3-phosphate + 1-(5'-Phosphoribosyl)-5-amino-4-imidazolecarboxamide; pH 7, 30 °C; Km(N-(5'-Phospho-D-1'-ribulosylformimino)-5-amino-1-(5''-phospho-D-ribosyl)-4-imidazolecarboxamide) 5.5e-05 ± 8e-06 M, concentration(NH3) 0.4 M, kcat/Km(N-(5'-Phospho-D-1'-ribulosylformimino)-5-amino-1-(5''-phospho-D-ribosyl)-4-imidazolecarboxamide) 1.5e+04 ± 2000 M^-1 s^-1, kcat 0.845 ± 0.007 s^-1, concentration(N-(5'-Phospho-D-1'-ribulosylformimino)-5-amino-1-(5''-phospho-D-ribosyl)-4-imidazolecarboxamide) 2e-06 to 6.4e-05 M
Thermotoga maritima: Ammonia-lyases (EC 4.3.1), hisF (Q9X0C6). Source: Imidazole glycerol phosphate synthase from Thermotoga maritima. Quaternary structure, steady-state kinetics, and reaction mechanism of the bienzyme complex (PMID 11264293).
  NH3 + N-(5'-Phospho-D-1'-ribulosylformimino)-5-amino-1-(5''-phospho-D-ribosyl)-4-imidazolecarboxamide => 1-(5'-Phosphoribosyl)-5-amino-4-imidazolecarboxamide + D-erythro-1-(Imidazol-4-yl)glycerol 3-phosphate; rate law Michaelis-Menten; recombinant; pH 8.5, 25 °C; kcat 2.2 s^-1, kcat/Km(N-(5'-Phospho-D-1'-ribulosylformimino)-5-amino-1-(5''-phospho-D-ribosyl)-4-imidazolecarboxamide) 1.3e+06 M^-1 s^-1, concentration(NH3) 0.0144 M, Km(N-(5'-Phospho-D-1'-ribulosylformimino)-5-amino-1-(5''-phospho-D-ribosyl)-4-imidazolecarboxamide) 1.7e-06 M, concentration(N-(5'-Phospho-D-1'-ribulosylformimino)-5-amino-1-(5''-phospho-D-ribosyl)-4-imidazolecarboxamide) 0 to 2e-05 M
  NH3 + N-(5'-Phospho-D-1'-ribulosylformimino)-5-amino-1-(5''-phospho-D-ribosyl)-4-imidazolecarboxamide => D-erythro-1-(Imidazol-4-yl)glycerol 3-phosphate + 1-(5'-Phosphoribosyl)-5-amino-4-imidazolecarboxamide; rate law Michaelis-Menten; recombinant; pH 8.5, 25 °C; kcat 2 s^-1, concentration(N-(5'-Phospho-D-1'-ribulosylformimino)-5-amino-1-(5''-phospho-D-ribosyl)-4-imidazolecarboxamide) 5e-05 M, concentration(NH3) 0 to 0.035 M, Km(NH3) 0.0022 M, kcat/Km(NH3) 900 M^-1 s^-1